Type: synthetic organic

Targets:
- KCa2.1 [KCNN1] (activator, agonist; human; PMID 15471565, 20359520)
- KCa2.2 [KCNN2] (activator, agonist; pEC50 6.2; human; PMID 15471565, 16239218, 20359520)
- KCa2.3 [KCNN3] (activator, agonist; human; PMID 15471565, 20359520)
- KCa3.1 [KCNN4] (activator, agonist; pEC50 8.0; human; PMID 15471565, 20359520)

Ligand: NS309